Pathway figure: Emerging therapies for idiopathic pulmonary fibrosis, a progressive age-related disease
Paper: Emerging therapies for idiopathic pulmonary fibrosis, a progressive age-related disease. Ana L. Mora, et al. Nat Rev Drug Discov. ;16(11):810-810. PMC5815310, Figure 3
Candidate Homo sapiens genes, from OCR of the figure and alias matching: NOX4, MTOR, SIRT3, CD38

Caption: Novel therapies for age-related diseases target key cellular processes in ageing cells. Senolytic drugs include dasatinib, quercetin and navitoclax. Dasatinib and quercetin inhibit tyrosine kinases, and navitoclax inhibits anti-apoptotic family members of the B cell lymphoma 2 (BCL-2) protein family. The secretory associated senescence phenotype (SASP) is regulated by mechanistic target of rapamycin (mTOR), and mTOR inhibitors such as rapamycin can reduce the presence of SASP factors in senescent fibroblasts. mTOR inhibitors also promote autophagy and the apoptosis of fibroblasts in lungs with idiopathic pulmonary fibrosis (IPF). Rupatadine has also been shown to reduce cellular senescence and, potentially, SASP by preventing the activation of the p53–p21 pathway and by attenuating the expression of CCAAT/enhancer-binding protein-β (C/EBPβ), a positive modulator of SASP. Inhibitors of the nuclear factor (NF)-κB signalling pathway inhibit SASP. Pharmacological chaperones, inhibitors of Ca2+ mobilization and the osmolytic compound 4-phenyl butyric acid (4-PBA) can rebalance proteostasis. Several therapeutic strategies are under development to improve mitochondrial function, including MitoQ and small molecules such as XBJ-5-131 that act as antioxidants and radical scavengers. Specific alterations found in the cells of IPF lungs suggest that activators of sirtuin 3 (SIRT3), inducers of mitophagy and methods to increase levels of mitochondrial DNA (mtDNA) repair enzymes might have beneficial therapeutic effects. Oestrogen receptor modulators such as raloxifene, as well as androgens, have been used to induce telomerase activity and to increase telomere length, although further studies are needed. HDAC, histone deacetylase; JAK, Janus kinase; miR-21, microRNA-21; NOX4, NADPH oxidase 4; PI3K, phosphoinositide 3-kinase; STAT, signal transducer and activator of transcription.
